Vamp7 (MGI:MGI:1096399)
Organism: Mus musculus
Type: Gene Ontology causal activity model

Annotated activities:
- Vamp7 acts causally upstream of or within regulation of protein targeting to vacuolar membrane [mutant phenotype: PMID 18227281]
- Vamp7 acts causally upstream of or within Golgi to plasma membrane protein transport [mutant phenotype: PMID 20582536]
Other statements:
- Vamp7 (located in Golgi apparatus) [direct assay: PMID 18321981]
- Vamp7 (located in apical part of cell (part of epithelial cell; part of cerebral cortex)) [direct assay: PMID 14758363]
- Vamp7 (located in perinuclear region of cytoplasm) [direct assay: PMID 18321981]
- Vamp7 (part of SNARE complex) [sequence orthology: PMID 24550300]